Caption: Proposal for a new fast-track TAVI pathway showing valve for life targets as well as the NHS England Specialised Cardiac Improvement Programme (SCIP) 18 week target from diagnosis to treatment. AS, aortic stenosis; MDT, multidisciplinary team; SAVR, surgical aortic valve replacement; SCIP, Specialised Cardiac Improvement Programme; TAVI, transcatheter aortic valve intervention.
Paper: ‘Valve for Life’: tackling the deficit in transcatheter treatment of heart valve disease in the UK. Noman Ali, et al. Open Heart. 2021;8(1):e001547. PMC7996656, F4
Pathway figure: Proposal for a new fast-track TAVI pathway showing valve for life targets as well as the NHS England Specialised Cardiac Improvement Programme (SCIP) 18 week target from diagnosis to treatment
